ATP-binding/permease protein cydD (cydD, b0887, UniProt P29018)

Organism: Escherichia coli K-12 MG1655
EC: 7.4.2.-
Location: Cell inner membrane; Multi-pass membrane protein
General function: Involved in nucleotide binding
Specific function: Somehow involved in the cytochrome D branch of aerobic respiration. Seems to be a component of a transport system

Metabolites
Adenosine triphosphate; ADP; Glutathione; Hydrogen ion; L-Cysteine; Phosphate; Water

Gene Ontology
Component: cell part; integral to membrane; intrinsic to membrane; membrane; membrane part
Function: active transmembrane transporter activity; adenyl nucleotide binding; adenyl ribonucleotide binding; ATP binding; ATPase activity; ATPase activity, coupled to transmembrane movement of substances; binding; catalytic activity; hydrolase activity; hydrolase activity, acting on acid anhydrides; hydrolase activity, acting on acid anhydrides, in phosphorus-containing anhydrides; nucleoside binding; nucleoside-triphosphatase activity; nucleotide binding; P-P-bond-hydrolysis-driven transmembrane transporter activity; primary active transmembrane transporter activity; purine nucleoside binding; pyrophosphatase activity; transmembrane transporter activity; transporter activity
Process: establishment of localization; transmembrane transport; transport

References
PMID 9278503, PMID 15919996, PMID 1310500, PMID 8380150, PMID 16738553, PMID 8905232, PMID 7934832, PMID 8276245